Organism: Homo sapiens
Type: transporter
Location: Membrane; Multi-pass membrane protein
General function: Involved in anion transport
Specific function: Mediates electroneutral sodium- and carbonate-dependent choride-HCO3(-) exchange with a Na(+):HCO3(-) stoichiometry of 2:1. Plays a major role in pH regulation in neurons. May be involved in cell pH regulation by transporting HCO3(-) from blood to cell. Enhanced expression in severe acid stress could be important for cell survival by mediating the influx of HCO3(-) into the cells. Also mediates lithium-dependent HCO3(-) cotransport. May be regulated by osmolarity
Domains: Band_3_cyto; (PF07565), HCO3_cotransp (PF00955)

Associated metabolites
Sodium

Gene Ontology
Component: cell part; membrane; membrane part; intrinsic to membrane; integral to membrane
Function: anion:anion antiporter activity; anion transmembrane transporter activity; inorganic anion exchanger activity; ion transmembrane transporter activity; substrate-specific transmembrane transporter activity; transmembrane transporter activity; transporter activity
Process: anion transport; ion transport; transport; establishment of localization

References
PMID 15489334, PMID 18669648, PMID 17974005, PMID 9872452, PMID 11133997, PMID 10362779, PMID 17715183

Protein: Electroneutral sodium bicarbonate exchanger 1 (gene SLC4A8, UniProt Q2Y0W8, HMDBP05646, locus 12q13.13); also called Electroneutral Na(+)-driven Cl-HCO3 exchanger, Solute carrier family 4 member 8, k-NBC3